ZNF724 (Homo sapiens): relations recorded in Comparative Toxicogenomics Database

ZNF724 is affected by acrylamide [PMID 32763439]; all-trans-retinoic acid [PMID 33167477]; benzo[a]pyrene [PMID 32234424]; dioxygen [PMID 26516004]; paracetamol [PMID 22230336].